Phospholipid scrambling is a ubiquitous cell signaling process
A Pore Idea: the ion conduction pathway of TMEM16/ANO proteins is composed partly of lipid. Jarred M. Whitlock, et al. Pflugers Arch. 2016;468:455-473. PMC4751199, F2

Phospholipid scrambling is a ubiquitous cell signaling process. Left: Phospholipids are asymmetrically distributed between the two leaflets of the plasma membrane. PtdCho and sphingomyelin (open blue circles) are concentrated in the outer leaflet while PtdEtn and PtdSer (solid red circles) are concentrated in the inner leaflet. Right: Phospholipid scrambling stimulated by elevation of cytosolic Ca2+ or by apoptotic caspase activation results lipid mixing that exposes PtdSer and PtdEtn on the external leaflet. PtdSer and PtdEt exposure results in assembly of various macromolecular complexes (ligand binding) and membrane trafficking events associated with cell fusion and production of microvesicles [, , , , , ]

Candidate Homo sapiens genes, from OCR of the figure and alias matching: CASP10, CASP2, CASP6, CASP12, CASP9, CASP1, CASP7, CASP5, CASP4, CASP14, CASP8, CASP3
